Menaquinone biosynthesis in Mycobacterium tuberculosis (strain CDC 1551 / Oshkosh)

Class: Quinol/quinone metabolism

Member: 1,4-dihydroxy-2-naphthoyl-CoA synthase, gene menB (MT0573), UniProt P9WNP4, EC 4.1.3.36
  2-succinylbenzoyl-CoA + H(+) = 1,4-dihydroxy-2-naphthoyl-CoA + H2O [RHEA:26562]
  Function: Converts o-succinylbenzoyl-CoA (OSB-CoA) to 1,4-dihydroxy-2-naphthoyl-CoA (DHNA-CoA).
  Evidence for the pathway: by sequence model
Member: o-succinylbenzoate synthase, gene menC (MT0579), UniProt P9WJP2, EC 4.2.1.113
  (1R,6R)-6-hydroxy-2-succinyl-cyclohexa-2,4-diene-1-carboxylate = 2-succinylbenzoate + H2O [RHEA:10196]
  Cofactors: a divalent metal cation
  Function: Converts 2-succinyl-6-hydroxy-2,4-cyclohexadiene-1-carboxylate (SHCHC) to 2-succinylbenzoate (OSB).
  Evidence for the pathway: by sequence model
Member: 2-succinyl-5-enolpyruvyl-6-hydroxy-3-cyclohexene-1-carboxylate synthase, gene menD (MT0581), UniProt P9WK10, EC 2.2.1.9
  isochorismate + 2-oxoglutarate + H(+) = 5-enolpyruvoyl-6-hydroxy-2-succinyl-cyclohex-3-ene-1-carboxylate + CO2 [RHEA:25593]
  Cofactors: Mg(2+), Mn(2+), thiamine diphosphate
  Function: Catalyzes the thiamine diphosphate-dependent decarboxylation of 2-oxoglutarate and the subsequent addition of the resulting succinic semialdehyde-thiamine pyrophosphate anion to isochorismate to yield 2-succinyl-5-enolpyruvyl-6-hydroxy-3-cyclohexene-1-carboxylate (SEPHCHC).
  Evidence for the pathway: by sequence model
Member: Probable 2-succinylbenzoate--CoA ligase, gene menE (MT0567), UniProt P9WQ38, EC 6.2.1.26
  2-succinylbenzoate + ATP + CoA = 2-succinylbenzoyl-CoA + AMP + diphosphate [RHEA:17009]
Member: Putative isochorismate synthase MenF, gene menF (MT3311), UniProt P9WFW8, EC 5.4.4.2
  chorismate = isochorismate [RHEA:18985]
  Cofactors: Mg(2+)
  Function: Catalyzes the conversion of chorismate to isochorismate.
  Evidence for the pathway: by similarity
Member: Menaquinone reductase, gene menJ (MT0587), UniProt P9WNY8, EC 1.3.99.38
  menaquinone-9 + AH2 = beta-dihydromenaquinone-9 + A [RHEA:51924]
  Cofactors: FAD
  Function: Catalyzes the reduction of a single double bond in the isoprenoid tail of menaquinone (MK-9) in M.tuberculosis, likely the beta-isoprene unit, forming the predominant form of menaquinone found in mycobacteria, MK-9(II-H2).
  Evidence for the pathway: by similarity

Sub-pathway: menaquinol from 1,4-dihydroxy-2-naphthoate
Step 1 of 2: 1,4-dihydroxy-2-naphthoate octaprenyltransferase, gene menA (MT0558), UniProt P9WIP2, EC 2.5.1.74
  an all-trans-polyprenyl diphosphate + 1,4-dihydroxy-2-naphthoate + H(+) = a 2-demethylmenaquinol + CO2 + diphosphate [RHEA:26478]
  Location: Cell membrane; Multi-pass membrane protein
  Function: Conversion of 1,4-dihydroxy-2-naphthoate (DHNA) to demethylmenaquinone (DMK).
  Evidence for the pathway: by sequence model
Step 2 of 2: Demethylmenaquinone methyltransferase, gene menG (MT0584), UniProt P9WFR2, EC 2.1.1.163
  a 2-demethylmenaquinol + S-adenosyl-L-methionine = a menaquinol + S-adenosyl-L-homocysteine + H(+) [RHEA:42640]
  Evidence for the pathway: by sequence model
